ARHGEF2 (Rho/Rac guanine nucleotide exchange factor (GEF) 2)
Signalling relations curated in SPIKE. Organism: Homo sapiens.

- Member of: ARHGEFs (family)
- Downstream: ARHGEF2 activates (+) RHOA [Tsuji 2010, PMID 20810787]
- Interacts with: RHOA (IP) [PMID 16189514]; NFKBIE (Y2H) [PMID 14743216, 17145710]; MYC (IP) [PMID 17353931]; YWHAZ [PMID 15161933]; YWHAG (Y2H) [PMID 15324660, 17145710]; YWHAE (IP) [PMID 16189514]; RAC1 (IP) [PMID 16189514]